Drug: Apalutamide (JAN/INN)
KEGG drug D11040
Also called: Erleada (TN)

## Properties
Formula: C21H15F4N5O2S
Exact mass: 477.0883
Mol weight: 477.44

## Efficacy
Antineoplastic, Androgen receptor antagonist

## Diseases
Prostate cancer

## Targets
NR3C4 (AR)

## Pathways of the targets
Pathways in cancer (hsa05200)
Prostate cancer (hsa05215)

## Networks
Prostate cancer (nt06272)

## Metabolism
Enzyme: CYP2C8, CYP3A4

## Interactions
CYP induction: CYP3A4, CYP2C19; CYP2C9
Transporter induction: ABCB1, ABCG2, SLCO1B1

## Class
Antineoplastic
DG01591  Androgen receptor antagonist
DG01624  Flutamide-type antiandrogen
Metabolizing enzyme substrate
DG02918  CYP2C8 substrate
DG01633  CYP3A/CYP3A4 substrate
DG02913  CYP3A4 substrate
Metabolizing enzyme inducer
DG02886  CYP2C9 inducer
DG02885  CYP2C19 inducer
DG02853  CYP3A/CYP3A4 inducer
DG01635  CYP3A4 inducer
Transporter inducer
DG01893  ABCB1 inducer
DG02910  ABCG2 inducer
DG02911  SLCO1B1 inducer

## Classification
Anatomical Therapeutic Chemical (ATC) classification > L ANTINEOPLASTIC AND IMMUNOMODULATING AGENTS > L02 ENDOCRINE THERAPY > L02B HORMONE ANTAGONISTS AND RELATED AGENTS > L02BB Anti-androgens > L02BB05 Apalutamide
USP drug classification > Antineoplastics > Antiandrogens > Apalutamide
Therapeutic category of drugs in Japan > 4  Agents affecting cellular function > 42  Antineoplastics > 429  Miscellaneous > 4291  Other Antitumors
Drug groups > Antineoplastic > DG01591  Androgen receptor antagonist > DG01624  Flutamide-type antiandrogen
Drug groups > Metabolizing enzyme substrate > DG02918  CYP2C8 substrate
Drug groups > Metabolizing enzyme substrate > DG01633  CYP3A/CYP3A4 substrate > DG02913  CYP3A4 substrate
Drug groups > Metabolizing enzyme inducer > DG02886  CYP2C9 inducer
Drug groups > Metabolizing enzyme inducer > DG02885  CYP2C19 inducer
Drug groups > Metabolizing enzyme inducer > DG02853  CYP3A/CYP3A4 inducer > DG01635  CYP3A4 inducer
Drug groups > Transporter inducer > DG01893  ABCB1 inducer
Drug groups > Transporter inducer > DG02910  ABCG2 inducer
Drug groups > Transporter inducer > DG02911  SLCO1B1 inducer
Drug classes > Antineoplastic > DG01591  Androgen receptor antagonist
Target-based classification of drugs > Nuclear receptors > Estrogen like receptors > 3-Ketosteroid receptor > NR3C4 (AR)
New drug approvals in the USA [br08319.html] > New molecular entities and new therapeutic biological products
New drug approvals in Europe [br08329.html] > European public assessment reports (EPAR) authorised medicine
New drug approvals in Japan [br08318.html] > Drugs with new active ingredients
New drug approvals in the USA, Europe and Japan [br08328.html] > Approval dates by FDA, EMA and PMDA
Drug metabolizing enzymes and transporters [br08309.html] > Drug metabolizing enzymes
Drug metabolizing enzymes and transporters [br08309.html] > Drug transporters

## Comment
Therapeutic category: 4291
ATC code: L02BB05
Product: D11040<JP/US>

## Cross-references
CAS: 956104-40-8
PubChem: 355052574
